mandelate degradation to acetyl-CoA

Source: MetaCyc pathway diagram

Identifier: PWY-6957

Processes:
1. (R)-mandelate => (S)-mandelate
   catalysed by: MdlA (inhibited by α-phenylglycidate)
2. A + (S)-mandelate => A(H2) + phenylglyoxylate
   catalysed by: MdlB [membrane]
3. H+ + phenylglyoxylate => CO2 + benzaldehyde
   catalysed by: MdlC
4. H2O + benzaldehyde + NADP+ => 2 H+ + benzoate + NADPH
   catalysed by: MdlD
5. NAD+ + benzaldehyde + H2O => benzoate + NADH + 2 H+
   catalysed by: XylC; 4-hydroxybenzaldehyde dehydrogenase; NtnC; benzaldehyde dehydrogenase / benzaldehyde oxidase (inhibited by Cu2+); benzaldehyde dehydrogenase (inhibited by benzaldehyde [mitochondrion])
6. benzoate + O2 + H+ + NADH => NAD+ + 3,5-cyclohexadiene-1,2-diol-1-carboxylate
   catalysed by: benzoate 1,2-dioxygenase (BenA, BenC, BenB); benzoate 1,2-dioxygenase (XylY, XylX, XylZ)
7. NAD+ + 3,5-cyclohexadiene-1,2-diol-1-carboxylate => catechol + CO2 + NADH
   catalysed by: XylL; BenD
8. catechol + O2 => HMS + H+
   catalysed by: XylE; pyrogallol dioxygenase / catechol dioxygenase; catechol 2,3-dioxygenase
9. HMS + H2O => formate + (2Z)-2-hydroxypenta-2,4-dienoate + H+
   catalysed by: XylF
10. (2Z)-2-hydroxypenta-2,4-dienoate + H2O => (S)-4-hydroxy-2-oxopentanoate
   catalysed by: XylJ; 2-oxopent-4-enoate hydratase; CnbE; AhdF (needs or is activated by Mg2+) (inhibited by Hg2+); TodG; MhpD (needs or is activated by Mn2+) (inhibited by oxalate)
11. (S)-4-hydroxy-2-oxopentanoate <=> pyruvate + acetaldehyde
   catalysed by: XylK; MhpE; TodH; DmpG (needs or is activated by Mn2+) (inhibited by Zn2+, NADH); 4-hydroxy-2-oxovalerate aldolase; CmtG
12. coenzyme A + NAD+ + acetaldehyde <=> H+ + acetyl-CoA + NADH
   catalysed by: AdhE (needs or is activated by 3-pyridinecarboxaldehyde adenine dinucleotide, Fe2+, NAD+, a thiol) (inhibited by ADP-D-ribose, benzaldehyde, guaiacol, AMP); acetaldehyde dehydrogenase; AdhE; DmpF; CmtH; MhpF; TodI; aldehyde dehydrogenase; 133318 [chloroplast]; EutE
13. succinyl-CoA + acetyl-CoA => coenzyme A + 3-oxoadipyl-CoA
   catalysed by: PcaF (inhibited by 2-chloro-3-oxoadipate, 2-hydroxy-3-oxoadipate, Zn2+, hydrogen cyanide, Cu2+, 5-chloro-4-oxopentanoate); PaaJ; PcaF
14. catechol + O2 => 2 H+ + cis,cis-muconate
   catalysed by: CatA; SalD
15. cis,cis-muconate + H+ => (+)-muconolactone
   catalysed by: SalC; CatB; chloromuconate cycloisomerase
16. (+)-muconolactone => (4,5-dihydro-5-oxofuran-2-yl)-acetate
   catalysed by: CatC
17. (4,5-dihydro-5-oxofuran-2-yl)-acetate + H2O => H+ + 3-oxoadipate
   catalysed by: PcaD
18. 3-oxoadipate + succinyl-CoA => succinate + 3-oxoadipyl-CoA
   catalysed by: β-ketoadipate:succinyl CoA transferase (PcaJ, PcaI)
